MNXR193394: medium-chain acyl-CoA ligase

Reaction: diphosphate (MNXM11) + valproyl-CoA (MNXM1364600) + H(+) (MNXM1) + AMP (MNXM728294) = valproic acid (MNXM3115) + ATP (MNXM3) + CoA (MNXM727276)
Mass and charge balanced.
EC numbers: 6.2.1.2 (medium-chain acyl-CoA ligase)

The same reaction in each source database:
- MetaCyc RXN-21763: coenzyme A + valproate + ATP => valproyl-CoA + diphosphate + AMP
